MNXR186846: reaction in the MetaNetX namespace

Reaction: glutathione (MNXM490899) + CPD-19473 (MNXM744181) = a (Z)-1-(glutathion-S-yl)-N-hydroxy-omega-(methylsulfanyl)alkan-1-imine (MNXM730805) + H2O (WATER)
Not balanced or not checked.

The same reaction in each source database:
- ModelSEED rxn46382: GSH + H+ + CPD-19473 = H2O + CPD-19474
